MNXR179257: Thiosulfate Reductase

Reaction: thiosulfate (MNXM1094289) [side 1] + 2-demethylmenaquinol-8 (MNXM558) [side 2] = hydrogen sulfide (MNXM1366460) [side 1] + 2 H(+) (MNXM1) [side 1] + 2-demethylmenaquinone-8 (MNXM2178) [side 2] + sulfite (MNXM726339) [side 1]
Mass and charge balanced. Transport between compartments.
Compounds:
- thiosulfate (MNXM1094289; chebi:33542), HO3S2, charge -1, SMILES [H]SS(=O)(=O)[O-]
- 2-demethylmenaquinol-8 (MNXM558; chebi:61873), C50H72O2, charge 0, SMILES CC(C)=CCC/C(C)=C/CC/C(C)=C/CC/C(C)=C/CC/C(C)=C/CC/C(C)=C/CC/C(C)=C/CC/C(C)=C/CC1=CC(O)=C2C=CC=CC2=C1O
- hydrogen sulfide (MNXM1366460; chebi:29919), HS, charge -1, SMILES [H][S-]
- H(+) (MNXM1; mnx:PROTON), H, charge 1, SMILES [H+]
- 2-demethylmenaquinone-8 (MNXM2178; chebi:48455), C50H70O2, charge 0, SMILES CC(C)=CCC/C(C)=C/CC/C(C)=C/CC/C(C)=C/CC/C(C)=C/CC/C(C)=C/CC/C(C)=C/CC/C(C)=C/CC1=CC(=O)C2=CC=CC=C2C1=O
- sulfite (MNXM726339; chebi:17359), O3S, charge -2, SMILES O=S([O-])[O-]

The same reaction in each source database:
- ModelSEED rxn30530 (Thiosulfate Reductase; TSULR2e): H2S2O3 [inside] + 2-Demethylmenaquinol 8 [outside] = H+ [inside] + Sulfite [inside] + H2S [inside] + 2-Demethylmenaquinone 8 [outside]
